Regulon: Lysine regulon
Species: Thermosipho melanesiensis BI429
Database: RegPrecise 3
Biological process: Lysine biosynthesis
Effector: Lysine
Regulator family: RF00168
Regulog: Lysine - Thermotogales
Regulator type: RNA regulatory element
Size: 7 genes in 1 operons
Method: comparative genomics reconstruction; positions are relative to the first gene's start codon

Regulated operons:
- asd-dapF-dapA-dapB-dapD-lysC-argD. Element: ATACGATCGGAGGTG... at -246 (score 120.4). Genes: asd (Tmel_1873): Aspartate-semialdehyde dehydrogenase (EC 1.2.1.11); dapF (Tmel_1874): Diaminopimelate epimerase (EC 5.1.1.7); dapA (Tmel_1875): Dihydrodipicolinate synthase (EC 4.2.1.52); dapB (Tmel_1876): Dihydrodipicolinate reductase (EC 1.3.1.26); dapD (Tmel_1877): 2,3,4,5-tetrahydropyridine-2,6-dicarboxylate N-acetyltransferase (EC 2.3.1.89); lysC (Tmel_1878): Aspartokinase (EC 2.7.2.4); argD (Tmel_1879): Acetylornithine aminotransferase (EC 2.6.1.11).
